AT5G16230, acyl-[acyl-carrier-protein] desaturase (Arabidopsis thaliana)
============================================================

Lipid-related gene in the LIPID MAPS Proteome Database (LMP009769). Gene ID 831483. UniProt Q9LF05.

Synonyms: T21H19.150; T21H19_150
Alternate names: acyl-[acyl-carrier-protein] desaturase
EC Number: 1.14.19.2
Catalytic Activity: Stearoyl-[acyl-carrier-protein] + reduced acceptor + O(2) = oleoyl-[acyl-carrier-protein] + acceptor + 2 H(2)O. {ECO:0000269 PubMed:17072561}.
Cofactor: Name=Fe cation; Xref=ChEBI:CHEBI:24875; Evidence={ECO:0000250}; Note=Binds 2 iron ions per subunit. {ECO:0000250};
Function: Converts stearoyl-ACP to oleoyl-ACP by introduction of a cis double bond between carbons Delta(9) and Delta(10) of the acyl chain. Also able to convert palmitoyl-ACP to palmitoleoyl-ACP at C9 position. {ECO:0000269 PubMed:17072561}.
Pathway: Lipid metabolism; fatty acid metabolism.
Similarity: Belongs to the fatty acid desaturase family. {ECO:0000305}.
Subcellular Location: Plastid, chloroplast {ECO:0000305}.
Subunit: Homodimer. {ECO:0000250}.
Tissue Specificity: Ubiquitously expressed with a preference in leaves, flowers and stems. {ECO:0000269 PubMed:17072561}.
KEGG pathways: Biosynthesis of unsaturated fatty acids; Fatty acid biosynthesis; Fatty acid metabolism
BioCyc pathways: oleate biosynthesis I (plants)
GO function: acyl-[acyl-carrier-protein] desaturase activity (IEA); metal ion binding (IEA)
GO process: fatty acid biosynthetic process (IEA)
GO component: chloroplast (IEA)
Domains: Fatty acid desaturase, type 2; Ferritin-like superfamily; Ribonucleotide reductase-related